Lysine biosynthesis in Crypthecodinium cohnii
Subsystem of Berzins2022 - Crypthecodinium cohnii medium scale model (BioModels MODEL2112300001), a genome-scale metabolic model of Crypthecodinium cohnii. It holds 1 reaction.

1. 2 aminoadipate transaminase (AATA), EC 2.6.1.39
   2-Oxoglutarate + L-2-Aminoadipate ⇌ L-Glutamate + 2-Oxoadipate  (cytoplasm)
   Note: Included by getKEGGModelForOrganism (using HMMs)